A KEGG ortholog group

## Reactions catalysed
GDP-L-fucose + G13058 <=> GDP + G13059 (R09324)

## Pathways
Various types of N-glycan biosynthesis (map00513)
Metabolic pathways (map01100)

## Functional classification
Glycosyltransferase reactions [br08203.html] > Fucosyltransferase reactions

The ortholog described above: alpha-1,3-fucosyltransferase
KEGG ortholog K14464
Symbol: FUT-1, FucTC
EC: 2.4.1.-

## Genes in model organisms
Drosophila melanogaster (fruit fly): FucTC
Caenorhabditis elegans (nematode): fut-1

## Cross-references
CAZy: GT10

## References
Paschinger K et al. Molecular basis of anti-horseradish peroxidase staining in Caenorhabditis elegans. J Biol Chem 279:49588-98 (2004) PMID:15364955
Butschi A et al. Caenorhabditis elegans N-glycan core beta-galactoside confers sensitivity towards nematotoxic fungal galectin CGL2. PLoS Pathog 6:e1000717 (2010) PMID:20062796
